Nephrin/Neph1 signaling in the kidney podocyte

Organism: Homo sapiens
Source: NCI-Nature Pathway Interaction Database nephrin_neph1_pathway

Outcomes:
- apoptosis: inhibitors (-): BAD {inactive, O-phospho-L-serine at 134}
- lamellipodium assembly: activated by: RAC1/GTP {active, form 1}
- positive regulation of NF-kappaB transcription factor activity: inhibitors (-): Nephrin/NEPH1/Par3/Par6/Atypical PKCs
- establishment of cell polarity: activated by: Nephrin/NEPH1/Par3/Par6/Atypical PKCs
- cytoskeleton organization: activated by: Nephrin/NEPH1/podocin/GRB2
- cytoskeleton organization: activated by: Nephrin/NEPH1/podocin/NCK1-2/N-WASP
- regulation of endocytosis: activated by: Nephrin/NEPH1/beta Arrestin2

Steps (the source gives no order; links and order are inferred where one step's product is used by another):

Step 1. Transport
Reaction: Nephrin/NEPH1 [integral to membrane] → Nephrin/NEPH1 [cell-cell junction]
Activated by: the process heterophilic cell-cell adhesion
Where:
  Nephrin/NEPH1 = complex of NEPH1 (KIRREL1), Nephrin (NPHS1)
PMID: 12424224, 18715943, 17923684, 12660326, 12646566, 11562357
Next: step 3, step 27, step 26

Step 2. Transport
Reaction: Nephrin/NEPH1 [integral to membrane] → Nephrin/NEPH1 [cell-cell junction]
Activated by: the process homophilic cell adhesion
PMID: 12424224, 18715943, 14633607, 12660326, 12646566
Next: step 3, step 27, step 26

Step 3. Complex assembly
Reaction: podocin (NPHS2) [membrane raft] + Nephrin/NEPH1 [cell-cell junction] → Nephrin/NEPH1/podocin {form 1} [membrane raft]
Where:
  Nephrin/NEPH1/podocin {form 1} = complex of NEPH1 (KIRREL1), Nephrin (NPHS1), podocin (NPHS2)
PMID: 14570703, 15579503, 10742096, 11562357, 11733557, 11549599
Next: step 5, step 24, step 4

Step 4.
Reaction: Fyn → Fyn {active, O4'-phospho-L-tyrosine at 420}
Catalysed by: Nephrin/NEPH1/podocin {form 1} [membrane raft]
PMID: 15200416, 12668668, 16543952, 17923684
Next: step 23, step 5

Step 5.
Reaction: Nephrin/NEPH1/podocin {form 1} → Nephrin/NEPH1/podocin {form 2}
Location: membrane raft
Catalysed by: Fyn {active, O4'-phospho-L-tyrosine at 420}
Where:
  Nephrin/NEPH1/podocin {form 2} = complex of NEPH1 (KIRREL1) {active, O4'-phospho-L-tyrosine at 638, O4'-phospho-L-tyrosine at 639}, Nephrin (NPHS1) {active, O4'-phospho-L-tyrosine at 1152, O4'-phospho-L-tyrosine at 1176, O4'-phospho-L-tyrosine at 1193, O4'-phospho-L-tyrosine at 1217}, podocin (NPHS2)
PMID: 18212058, 15579503, 12668668, 16543952, 12846735, 10504499
Next: step 6, step 8, step 17, step 19, step 22

Step 6. Complex assembly
Reaction: Nephrin/NEPH1/podocin {form 2} [membrane raft] + CD2AP → Nephrin/NEPH1/podocin/CD2AP [membrane raft]
Where:
  Nephrin/NEPH1/podocin/CD2AP = complex of NEPH1 (KIRREL1) {active, O4'-phospho-L-tyrosine at 638, O4'-phospho-L-tyrosine at 639}, CD2AP, Nephrin (NPHS1) {active, O4'-phospho-L-tyrosine at 1152, O4'-phospho-L-tyrosine at 1176, O4'-phospho-L-tyrosine at 1193, O4'-phospho-L-tyrosine at 1217}, podocin (NPHS2)
PMID: 10514378, 12832477, 11733557
Next: step 7

Step 7.
Reaction: PI3K Class IA family → PI3K Class IA family {active} [plasma membrane]
Catalysed by: Nephrin/NEPH1/podocin/CD2AP [membrane raft]
Where:
  PI3K Class IA family = any of PI3K p110-beta/p85-beta, PI3K p110-alpha/p85-beta, PI3K {form 2}, PI3K-beta, PI3K p110-beta/p55-gamma, PI3K p110-delta/p85-beta, PI3K p110-delta/p55-gamma, PI3K p110-alpha/p55-gamma, PI3K-delta
  PI3K {form 2} = complex of P110-alpha (PIK3CA), PIK3R1
  PI3K-beta = complex of PIK3R1, p110-beta (PIK3CB)
  PI3K Class IA family {active} = any of PI3K p110-beta/p85-beta, PI3K p110-alpha/p85-beta, PI3K {form 2}, PI3K-beta, PI3K p110-beta/p55-gamma, PI3K p110-delta/p85-beta, PI3K p110-delta/p55-gamma, PI3K p110-alpha/p55-gamma, PI3K-delta
PMID: 18274541, 12832477
Next: step 9, step 14, apoptosis

Step 8.
Reaction: PI3K Class IA family → PI3K Class IA family {active} [plasma membrane]
Catalysed by: Nephrin/NEPH1/podocin {form 2} [membrane raft]
PMID: 18033240, 12832477
Next: step 9, step 14, apoptosis

Step 9.
Reaction: RAC1/GDP {inactive, form 1} + GTP → GDP + RAC1/GTP {active, form 1}
Catalysed by: PI3K Class IA family {active} [plasma membrane]
Where:
  RAC1/GDP {inactive, form 1} = complex of Rac1, GDP
  RAC1/GTP {active, form 1} = complex of Rac1, GTP
PMID: 18033240
Next: step 10, lamellipodium assembly

Step 10.
Reaction: MKK4 (MAP2K4) → MKK4 (MAP2K4) {active, O-phospho-L-serine at 257, O-phospho-L-threonine at 261}
Catalysed by: RAC1/GTP {active, form 1}
PMID: 11562357
Next: step 11

Step 11.
Reaction: JNK family → JNK family {active} [cytoplasm]
Catalysed by: MKK4 (MAP2K4) {active, O-phospho-L-serine at 257, O-phospho-L-threonine at 261}
Where:
  JNK family = any of Jnk1 (MAPK8), JNK2 (MAPK9), JNK3 (MAPK10)
  JNK family {active} = any of Jnk1 (MAPK8), JNK2 (MAPK9), JNK3 (MAPK10)
PMID: 11562357
Next: step 12

Step 12. Transport
Reaction: JNK family {active} [cytoplasm] → JNK family {active} [nucleus]
PMID: 11562357
Next: step 13

Step 13.
Reaction: Jun → Jun {active, O-phospho-L-serine at 63, O-phospho-L-serine at 73} [nucleus]
Catalysed by: JNK family {active} [nucleus]
PMID: 11562357

Step 14.
Reaction: PI-4-5-P2 → PI-3-4-5-P3
Location: plasma membrane
Catalysed by: PI3K Class IA family {active}
PMID: 18033240
Next: step 15

Step 15. Transport with reaction
Reaction: Akt1 [cytoplasm] → Akt1 {active, O-phospho-L-threonine at 308, O-phospho-L-serine at 473, O4'-phospho-L-tyrosine at 474} [plasma membrane]
Catalysed by: PI-3-4-5-P3 [plasma membrane]
PMID: 18046313, 18033240, 15339792
Next: step 16, apoptosis

Step 16.
Reaction: BAD → BAD {inactive, O-phospho-L-serine at 134}
Catalysed by: Akt1 {active, O-phospho-L-threonine at 308, O-phospho-L-serine at 473, O4'-phospho-L-tyrosine at 474} [plasma membrane]
PMID: 18046313, 18385666, 12832477
Next: apoptosis

Step 17. Complex assembly
Reaction: Nephrin/NEPH1/podocin {form 2} [membrane raft] + NCK1-2 [cytoplasm] → Nephrin/NEPH1/podocin/NCK1-2 [membrane raft]
Where:
  NCK1-2 = any of NCK2, NCK1
  Nephrin/NEPH1/podocin/NCK1-2 = complex of NCK1-2, NEPH1 (KIRREL1) {active, O4'-phospho-L-tyrosine at 638, O4'-phospho-L-tyrosine at 639}, Nephrin (NPHS1) {active, O4'-phospho-L-tyrosine at 1152, O4'-phospho-L-tyrosine at 1176, O4'-phospho-L-tyrosine at 1193, O4'-phospho-L-tyrosine at 1217}, podocin (NPHS2)
PMID: 16525419, 18212058, 16543952
Next: step 18

Step 18. Complex assembly
Reaction: Nephrin/NEPH1/podocin/NCK1-2 [membrane raft] + N-WASP (WASL) → Nephrin/NEPH1/podocin/NCK1-2/N-WASP [membrane raft]
Where:
  Nephrin/NEPH1/podocin/NCK1-2/N-WASP = complex of N-WASP (WASL) {active}, NCK1-2, NEPH1 (KIRREL1) {active, O4'-phospho-L-tyrosine at 638, O4'-phospho-L-tyrosine at 639}, Nephrin (NPHS1) {active, O4'-phospho-L-tyrosine at 1152, O4'-phospho-L-tyrosine at 1176, O4'-phospho-L-tyrosine at 1193, O4'-phospho-L-tyrosine at 1217}, podocin (NPHS2)
PMID: 18212058
Next: cytoskeleton organization

Step 19. Complex assembly
Reaction: PLCgamma1 (PLCG1) [cytoplasm] + Nephrin/NEPH1/podocin {form 2} [membrane raft] → Nephrin/NEPH1/podocin/PLCgamma1 [membrane raft]
Where:
  Nephrin/NEPH1/podocin/PLCgamma1 = complex of NEPH1 (KIRREL1) {active, O4'-phospho-L-tyrosine at 638, O4'-phospho-L-tyrosine at 639}, PLCgamma1 (PLCG1) {active, O4'-phospho-L-tyrosine at 783}, Nephrin (NPHS1) {active, O4'-phospho-L-tyrosine at 1152, O4'-phospho-L-tyrosine at 1176, O4'-phospho-L-tyrosine at 1193, O4'-phospho-L-tyrosine at 1217}, podocin (NPHS2)
PMID: 19179337
Next: step 20

Step 20.
Reaction: PI-4-5-P2 [plasma membrane] → IP3 + DAG
Catalysed by: Nephrin/NEPH1/podocin/PLCgamma1 [membrane raft]
PMID: 19179337
Next: step 21

Step 21. Transport
Reaction: Ca2+ → Ca2+ [cytoplasm]
Catalysed by: IP3
PMID: 19179337

Step 22. Complex assembly
Reaction: Nephrin/NEPH1/podocin {form 2} [membrane raft] + Grb2 → Nephrin/NEPH1/podocin/GRB2 [membrane raft]
Where:
  Nephrin/NEPH1/podocin/GRB2 = complex of NEPH1 (KIRREL1) {active, O4'-phospho-L-tyrosine at 638, O4'-phospho-L-tyrosine at 639}, Nephrin (NPHS1) {active, O4'-phospho-L-tyrosine at 1152, O4'-phospho-L-tyrosine at 1176, O4'-phospho-L-tyrosine at 1193, O4'-phospho-L-tyrosine at 1217}, Grb2, podocin (NPHS2)
PMID: 17923684
Next: cytoskeleton organization

Step 23. Complex assembly
Reaction: Nephrin/NEPH1 [integral to membrane] + beta Arrestin2 (ARRB2) → Nephrin/NEPH1/beta Arrestin2 [integral to membrane]
Inhibitors (-): Fyn {active, O4'-phospho-L-tyrosine at 420}
Where:
  Nephrin/NEPH1/beta Arrestin2 = complex of NEPH1 (KIRREL1), beta Arrestin2 (ARRB2), Nephrin (NPHS1)
PMID: 16968782
Next: regulation of endocytosis

Step 24.
Reaction: Cholesterol + Nephrin/NEPH1/podocin {form 1} [membrane raft] → Nephrin/NEPH1/podocin/Cholesterol [membrane raft]
Where:
  Nephrin/NEPH1/podocin/Cholesterol = complex of NEPH1 (KIRREL1), Cholesterol, Nephrin (NPHS1), podocin (NPHS2)
PMID: 17079490
Next: step 25

Step 25.
Reaction: TRPC6 → TRPC6 {active}
Catalysed by: Nephrin/NEPH1/podocin/Cholesterol [membrane raft]
PMID: 17079490

Step 26. Complex assembly
Reaction: Nephrin/NEPH1 [cell-cell junction] + Par3/Par6/Atypical PKCs [cytoplasm] → Nephrin/NEPH1/Par3/Par6/Atypical PKCs [cell-cell junction]
Where:
  Par3/Par6/Atypical PKCs = complex of Atypical PKCs, PAR3 (F2RL2), Par6 (PARD6A)
  Atypical PKCs = any of PKC iota (PRKCI), PKC zeta (PRKCZ)
  Nephrin/NEPH1/Par3/Par6/Atypical PKCs = complex of NEPH1 (KIRREL1), Atypical PKCs, PAR3 (F2RL2), Nephrin (NPHS1), Par6 (PARD6A)
PMID: 19142224, 18562307, 19497968
Next: positive regulation of NF-kappaB transcription factor activity, establishment of cell polarity

Step 27. Complex assembly
Reaction: Nephrin/NEPH1 [cell-cell junction] + ZO-1 (TJP1) → Nephrin/NEPH1/ZO-1 [cell-cell junction]
Where:
  Nephrin/NEPH1/ZO-1 = complex of ZO-1 (TJP1), NEPH1 (KIRREL1), Nephrin (NPHS1)
PMID: 12578837

Members (28): AKT1, ARRB2, BAD, CD2AP, F2RL2, FYN, GRB2, JUN, KIRREL1, MAP2K4, MAPK10, MAPK8, MAPK9, NCK1, NCK2, NPHS1, NPHS2, PARD6A, PIK3CA, PIK3CB, PIK3R1, PLCG1, PRKCI, PRKCZ, RAC1, TJP1, TRPC6, WASL